SPC2 (SGD:S000004519)
Organism: Saccharomyces cerevisiae S288C
Type: Gene Ontology causal activity model

Annotated activities:
- SPC2 acts in protein maturation [PMID 10921929]
- SPC2 acts in negative regulation of post-translational protein targeting to membrane, translocation [PMID 32513868]
- SPC2 acts in protein targeting to ER [PMID 8910564]
Other statements:
- SPC2 (contributes to peptidase activity) [PMID 10921929]
- SPC2 (located in endoplasmic reticulum) [PMID 26928762]
- SPC2 (part of signal peptidase complex) [PMID 8910564]